# C1z-C1z:O1a+*-*+O2x:C1x+C1y+C1z-C1x+C1y+C1z; O1a-O2x:*-C1z:C1y-C1y
KEGG reaction class RC01215 (atom-type changes at the reaction centre, the different atoms and the matched atoms)

Substrate-product pairs:
- 5,6beta-Epoxy-5beta-cholestane / 5alpha-Cholestan-5alpha,6beta-diol
- Cholesterol-5beta,6beta-epoxide / 3beta,5alpha,6beta-Cholestanetriol

Reactions:
- 5,6beta-Epoxy-5beta-cholestane + H2O <=> 5alpha-Cholestan-5alpha,6beta-diol (R04791)
- Cholesterol-5beta,6beta-epoxide + H2O <=> 3beta,5alpha,6beta-Cholestanetriol (R04792)
